Data on one enzyme class from the literature (BRENDA)
Natural substrates and products in Mus musculus: 3'-phosphoadenylylsulfate + galactosylsphingosine -> adenosine 3',5'-bisphosphate + psychosine sulfate [Nussbaum 1972]
Metals and ions in Mus musculus: Mg2+ (divalent ions other than magnesium causes a reduction of enzyme activity) [Nussbaum 1972]
Activators (+) in Mus musculus: 2-mercaptoethanol [Nussbaum 1972]; cysteine [Nussbaum 1972]; deoxycholate [Nussbaum 1972]; EDTA (stimulatory effect) [Nussbaum 1972]; glutathione (stimulates SO42- incorporation by 23%) [Nussbaum 1972]; Tween 20 (detergent is necessary for enzyme action in vitro, removing Tween 20 from the incubation medium inhibits enzyme activity 92.5%) [Nussbaum 1972]
Inhibitors (-) in Mus musculus: ATP (decreases the incorporation of sulfate ions into psychosine sulfate) [Nussbaum 1972]
KM in Mus musculus: 0.5 mM for galactosylsphingosine (pH 7.4, 37°C, psychosine) [Nussbaum 1972]
Localisation in Mus musculus: cytosol [Nussbaum 1972]; microsome [Nussbaum 1972]; mitochondrion [Nussbaum 1972]; synaptosome [Nussbaum 1972]
Source tissue in Mus musculus: brain [Nussbaum 1972]; kidney [Nussbaum 1972]; hardly any effect in liver [Nussbaum 1972]
pH optimum in Mus musculus: 6.8 [Nussbaum 1972]
pH range in Mus musculus: 6.4-8 (about 50% of activity maximum at pH 6.4, about 60% of activity maximum at pH 7.4) [Nussbaum 1972]
Thermal stability in Mus musculus: 45-55 °C (at 45°C enzyme activity is reduced by 85%, at 55°C activity is lost) [Nussbaum 1972]
Storage in Mus musculus: -20°C, microsomes or whole homogenate retains enzyme activity for at least 1 month [Nussbaum 1972]

Enzyme: EC 2.8.2.13: psychosine sulfotransferase.
Protein in Mus musculus: mouse, normal and Jimpy mutant, maximum enzyme activity at 17-19 days after birth [Nussbaum 1972]

References:
[Nussbaum 1972] Nussbaum, J.L.; Mandel, P. Enzymic synthesis of psychosine sulphate (1972), J. Neurochem., 19, 1789-1802.